citral
Uraba lugens, Comparative Toxicogenomics Database, MeSH C007076

Effects on cell and tissue processes:
- [citral results in increased sensory perception of chemical stimulus] which results in increased positive regulation of neuronal action potential, in Sensilla, Olfactory Receptor Neurons (PMID 25937382)
- citral results in increased sensory perception of chemical stimulus, in Sensilla, Olfactory Receptor Neurons (PMID 25937382)
